mandelic acid
Rattus norvegicus, Comparative Toxicogenomics Database, MeSH C037938

Interactions in context:
- mandelic acid inhibits the reaction [SLC16A1 protein results in increased transport of Benzoic Acid] (PMID 10714609)
